CDK5RAP2 (CDK5 regulatory subunit associated protein 2)
Homo sapiens, CollecTRI2

Regulator class: other regulator or complex
Content: signed links from curated resources and from text mining of abstracts (ExTRI2); counts in brackets are statements of an increase or a decrease

Activated targets (2):
- BUB1B (BUB1 mitotic checkpoint serine/threonine kinase B): SIGNOR (2 up, 0 down); PMID 19282672
- MAD2L1 (mitotic arrest deficient 2 like 1): SIGNOR (2 up, 0 down); PMID 19282672
